# EBF2 (EBF transcription factor 2)

Organism: Homo sapiens
Source: CollecTRI
Content: signed transcription factor to target gene interactions collected from curated and text-mined resources

Activated targets (1):
- TNFRSF11B (TNF receptor superfamily member 11b): ExTRI, GEREDB, NTNU curated; PMID 16326388, 19671856

Targets with no sign in the literature, counted as activated by default (2):
- EBF2 (EBF transcription factor 2): ExTRI; PMID 18466304
- EBF1 (EBF transcription factor 1): ExTRI; PMID 18466304
